Ortholog: transient receptor potential cation channel subfamily M member 4
KEGG ortholog K04979
Symbol: TRPM4

Pathways
- Insulin secretion (map04911)

Diseases
- Erythrokeratodermia variabilis (H00710)
- Progressive cardiac conduction defect (PCCD) (H01263)

Functional classification
- KEGG Orthology (KO) > Brite Hierarchies > Protein families: signaling and cellular processes > Ion channels
- Ion channels > Voltage-gated cation channels > Transient receptor potential channel (TRP)

Genes in model organisms
- Homo sapiens (human): TRPM4
- Mus musculus (house mouse): Trpm4
- Rattus norvegicus (rat): Trpm4
- Danio rerio (zebrafish): trpm4a, trpm4b3, trpm4b.2

Cross-references
- GO: 0005262 0005227
- TC: 1.A.4.5.4

References
- Nilius B et al. Voltage dependence of the Ca2+-activated cation channel TRPM4. J Biol Chem 278:30813-20 (2003) doi:10.1074/jbc.M305127200
